FAM105B: innate immunity interactions
Curated in InnateDB. Organism: Homo sapiens.

RNF31 (HOIP) physically associates with FAM105B (OTULIN) (physical association). coimmunoprecipitation, epithelial cell, embryonic kidney cell line, PMID 24461064
RNF31 (HOIP) physically associates with FAM105B (OTULIN) (physical association). coimmunoprecipitation, fibroblast, embryonic fibroblast cell line, PMID 24461064